# SELPLG signalling
Organism: Mus musculus
Source: CellChatDB v2

Ligand -> receptor pairs (+ joins subunits):
Selplg -> Sele (cell-cell contact)
Selplg -> Sell (cell-cell contact; PMID 8892633, 8896607)
Selplg -> Selp (cell-cell contact; PMID 19118202, 9829984)

Ligand-side genes: Selplg (P-selectin glycoprotein ligand 1)
Receptor genes: Sele (E-selectin); Sell (L-selectin); Selp (P-selectin)